Organism: Limosilactobacillus reuteri subsp. reuteri (strain JCM 1112) (Lactobacillus reuteri)

Member: Glucose-6-phosphate isomerase, gene pgi (LAR_0415), UniProt B2G649, EC 5.3.1.9
  alpha-D-glucose 6-phosphate = beta-D-fructose 6-phosphate [RHEA:11816]
  Location: Cytoplasm
  Evidence for the pathway: by sequence model

Pathway: gluconeogenesis (carbohydrate biosynthesis) in Limosilactobacillus reuteri subsp. reuteri (strain JCM 1112) (Lactobacillus reuteri).
